hsa-miR-4740-3p
Mus musculus, miRTarBase

Content: experimentally tested microRNA to target interactions; genes are those of the organism named

Weak evidence from HITS-CLIP聽, PMID 24038734 (1):
Gmps
